# Claudin-16 (gene CLDN16, UniProt Q9Y5I7, HMDBP07599, locus 3q28); also called PCLN-1, Paracellin-1

Organism: Homo sapiens
Location: Cell membrane; Multi-pass membrane protein; Cell junction; tight junction
General function: Involved in structural molecule activity
Specific function: Plays a major role in tight junction-specific obliteration of the intercellular space, through calcium- independent cell-adhesion activity. Involved in paracellular magnesium reabsorption. Required for a selective paracellular conductance. May form, alone or in partnership with other constituents, an intercellular pore permitting paracellular passage of magnesium and calcium ions down their electrochemical gradients. Alternatively, it could be a sensor of magnesium concentration that could alter paracellular permeability mediated by other factors
Domains: PMP22_Claudin (PF00822)

## Associated metabolites
Calcium; Magnesium

## Gene Ontology
Component: cell part; membrane; membrane part; plasma membrane part; cell junction; cell-cell junction; occluding junction; tight junction
Function: structural molecule activity

## References
PMID 15489334, PMID 10390358, PMID 10878661, PMID 11518780